Organism: Pseudomonas aeruginosa PAO1
Location: Cytoplasmic
General function: DNA-templated transcription, initiation, regulation of transcription, DNA-templated, regulation of iron ion transport
Specific function: sigma factor activity, sequence-specific DNA binding transcription factor activity, DNA binding

## Gene Ontology
Component: cytosol
Function: sigma factor activity; sequence-specific DNA binding transcription factor activity; DNA binding
Process: DNA-templated transcription, initiation; regulation of transcription, DNA-templated; regulation of iron ion transport

Protein: probable sigma-70 factor, ECF subfamily (PA2093)